TRAF3-interacting JNK-activating modulator
KEGG ortholog K26389
Symbol: TRAF3IP3

Functional classification
  KEGG Orthology (KO) > Not Included in Pathway or Brite > Unclassified: signaling and cellular processes > Signaling proteins

Genes in model organisms
  Homo sapiens (human): TRAF3IP3
  Mus musculus (house mouse): Traf3ip3
  Rattus norvegicus (rat): Traf3ip3
  Danio rerio (zebrafish): traf3ip3

References
  Deng M et al. TRAF3IP3 negatively regulates cytosolic RNA induced anti-viral signaling by promoting TBK1 K48 ubiquitination. Nat Commun 11:2193 (2020) PMID:32366851
